MNXR148895: UDP-N-acetyl-D-glucosamine:3-[2-(N-acetyl-beta-D-glucosaminyl)-alpha-D-mannosyl]-glycoprotein 4-beta-N-acetyl-D-glucosaminyltransferase

Reaction: UDP (MNXM1102128) + N-Acetyl-beta-D-glucosaminyl-1,4-(N-acetyl-beta-D-glucosaminyl-1,2)-alpha-D-mannosyl-1,3-beta-D-mannosyl-R (MNXM164203) = UDP-N-acetyl-alpha-D-glucosamine (MNXM1104529) + 3-(2-[N-Acetyl-beta-D-glucosaminyl]-alpha-D-mannosyl)-beta-D- mannosyl-R (MNXM735166)
Not balanced or not checked.
Compounds:
- UDP (MNXM1102128; chebi:58223), C9H11N2O12P2, charge -3, SMILES O=C1C=CN([C@@H]2O[C@H](COP(=O)([O-])OP(=O)([O-])[O-])[C@@H](O)[C@H]2O)C(=O)N1
- N-Acetyl-beta-D-glucosaminyl-1,4-(N-acetyl-beta-D-glucosaminyl-1,2)-alpha-D-mannosyl-1,3-beta-D-mannosyl-R (MNXM164203; keggC:C04943), C28H47N2O21*, charge 0, SMILES [*]O[C@@H]1O[C@H](CO)[C@@H](O)[C@H](O[C@H]2O[C@H](CO)[C@@H](O[C@@H]3O[C@H](CO)[C@@H](O)[C@H](O)[C@H]3NC(C)=O)[C@H](O)[C@@H]2O[C@@H]2O[C@H](CO)[C@@H](O)[C@H](O)[C@H]2NC(C)=O)[C@@H]1O
- UDP-N-acetyl-alpha-D-glucosamine (MNXM1104529; chebi:57705), C17H25N3O17P2, charge -2, SMILES CC(=O)N[C@H]1[C@@H](OP(=O)([O-])OP(=O)([O-])OC[C@H]2O[C@@H](N3C=CC(=O)NC3=O)[C@H](O)[C@@H]2O)O[C@H](CO)[C@@H](O)[C@@H]1O
- 3-(2-[N-Acetyl-beta-D-glucosaminyl]-alpha-D-mannosyl)-beta-D- mannosyl-R (MNXM735166; seedM:cpd02966), C20H34NO16*, charge 0, SMILES [*]O[C@@H]1O[C@H](CO)[C@@H](O)[C@H](OC2O[C@H](CO)[C@@H](O)[C@H](O)[C@@H]2OC2O[C@H](CO)[C@@H](O)[C@H](O)[C@H]2NC(C)=O)[C@@H]1O
EC numbers: 2.4.1.145 (alpha-1,3-mannosyl-glycoprotein 4-beta-N-acetylglucosaminyltransferase)

The same reaction in each source database:
- ModelSEED rxn03186 (UDP-N-acetyl-D-glucosamine:3-[2-(N-acetyl-beta-D-glucosaminyl)-alpha-D-mannosyl]-glycoprotein 4-beta-N-acetyl-D-glucosaminyltransferase; 4-beta-N-acetyl-D-glucosaminyltransferase; R04662; UDP-N-acetyl-D-glucosamine:3-[2-(N-acetyl-beta-D-glucosaminyl)-; alpha-D-mannosyl]-glycoprotein): UDP-N-acetylglucosamine + 3-(2-[N-Acetyl-beta-D-glucosaminyl]-alpha-D-mannosyl)-beta-D- mannosyl-R = UDP + 3-(2,4-Bis[N-acetyl-beta-D-glucosaminyl]-alpha-D-mannosyl)-beta-D- mannosyl-R
